De-escalation of treatment in HER2-positive breast cancer: Determinants of response and mechanisms of resistance
De-escalation of treatment in HER2-positive breast cancer: Determinants of response and mechanisms of resistance. Jamunarani Veeraraghavan, et al. Breast. 2017 Aug;34(Suppl 1):S19-S26. PMC6050048, F1

In HER2-positive breast cancer, despite effective anti-HER2 regimens with mono or dual agents to more completely inhibit all the HER dimers, intrinsic and acquired resistance is considerable. The prevalent determinants of response and mechanisms of resistance include the following categories: A) Optimized response to anti-HER2 therapy requires HER2 oncogenic addiction, which is mostly associated with high and homogeneous levels of HER2 gene copy number, and gene and protein expression (left). However, sustained activation of HER2 signaling through alterations in HER2 such as mutations or protein cleavage may result in resistance to therapy (right); B) Activation of alternative survival pathways (e.g., upregulation of ER levels and activity); C) Deregulation of the downstream PI3K/AKT pathway, mainly due to activating mutations of the PIK3CA gene encoding the p110α catalytic subunit of PI3K or to partial or complete loss of PTEN, leading to PI3K hyperactivation; D) Tumor immune microenvironment and immune response.

Possible Homo sapiens genes, matched automatically to the figure's text: AKT2, AKT3, PIK3CD, ERBB4, EGFR, AKT1, ERBB2, PIK3CG, PIK3R3, PIK3CB, PIK3R6, ERBB3, PIK3CA, PIK3R4, PIK3R5
